Pathway figure: Participation of ATR in maintenance of genome stability
Paper: Participation of the ATR/CHK1 pathway in replicative stress targeted therapy of high-grade ovarian cancer. Patrycja Gralewska, et al. J Hematol Oncol. 2020;13:39. PMC7175546, F4
Automatic matches of the figure's words to Mus musculus gene names (unchecked): Ssb, Parp1, Parp2

Caption: Participation of ATR in maintenance of genome stability. DNA double strand breaks or replication stress induce an ATR protein response. ATR is recruited to regions of ssDNA replication protein A (RPA) through its partner, ATR-interacting protein (ATRIP). Subsequently, RAD9–RAD1-hus1 (9-1-1 complex) and DNA topoisomerase 2 binding protein 1 (TOPBP1) are incorporated, leading to ATR activation. ATR–ATRIP recruitment results in CHK1 activation. This process is mediated by Claspin, Timeless and Tipin, which form a complex at replication forks. In the event of large areas of DNA damage or no repair, the replication fork stops, origin suppression occurs and the cell cycle is stopped. ATR/CHK1 blockade prevents DNA damage-induced cell-cycle arrest, resulting in inappropriate entry into mitosis, chromosome aberrations, unequal partitioning of the genome, and apoptosis
